Klotho and the Treatment of Human Malignancies
Klotho and the Treatment of Human Malignancies. Aishani Sachdeva, et al. Cancers (Basel). 2020 Jun;12(6):1665. PMC7352559

(A). Klotho inhibits FGF, IGF, WNT, and TGF-β signalling pathways, resulting in reduced tumour growth, tumour migration, tumour invasion, cell proliferation, and protein synthesis. (B) Klotho activates the Unfolded Protein Response, causing activation of PERK-elfF2α pathway and the subsequent increase in pro-apoptotic signals. (C). Klotho inhibits the Stanniocalcin pathway, resulting in decreased cell proliferation and increased cell apoptosis.

Possible Homo sapiens genes, matched automatically to the figure's text: TECR, TGFB1, TGFB2, TGFB3, FGF1, FGF7, FGF8, FGF10, FGF11, FGF12, FGF13, FGF14, FGF23, FGF18, FGF20, FGF22, FGF2, FGF3, FGF4, FGF5, FGF6, FGF9, FGF17, FGF16, FGF19, FGF21, DVL3, DVL1, DVL2, TGFBR1, USP15, USP4, FGFR4, FGFRL1, FGFR1, FGFR3, FGFR2, IGF1R, WNT1, WNT5A, WNT6, WNT7A, WNT8A, WNT8B, WNT10B, WNT2B, WNT16, WNT2, WNT3, WNT7B, WNT11, WNT9A, WNT9B, WNT4, WNT10A, WNT5B, WNT3A, PIK3CA, PIK3CG, PIK3R3, PIK3R4, PIK3CB, PIK3CD, PIK3R5, PIK3R6, IRS1, SMAD3, SMAD2, SMURF2, HRAS, KRAS, NRAS, PLCG1, PLCG2, FUT1, PLP2, SMAD7, CSNK1A1, APC, AKT2, AKT3, AKT1, MAPK14, MAPK3, MAPK8, MAPK11, MAPK13, MAPK12, MAPK1, MAPK9, MAPK10, MAK, PRKCA, PRKCE, PRKCG, PRKCH, PRKCQ, PRKCB, PRKCD, PRKCI, PRKCZ, PRKD3, ARAF, BRAF, RAF1, AXIN1, AXIN2, GSK3B, SMAD4, MTOR, CTNNB1
